Organism: Mycobacterium ulcerans (strain Agy99)

Sub-pathway: dUMP from dCTP
Step 1 of 1: dCTP deaminase, dUMP-forming, gene dcd (MUL_0560), UniProt A0PLM7, EC 3.5.4.30
  dCTP + 2 H2O = dUMP + NH4(+) + diphosphate [RHEA:19205]
  Evidence for the pathway: by sequence model

Sub-pathway: dUMP from dCTP (dUTP route)
Step 2 of 2: Deoxyuridine 5'-triphosphate nucleotidohydrolase, gene dut (MUL_3335), UniProt A0PT52, EC 3.6.1.23
  dUTP + H2O = dUMP + diphosphate + H(+) [RHEA:10248]
  Cofactors: Mg(2+)
  Function: This enzyme is involved in nucleotide metabolism: it produces dUMP, the immediate precursor of thymidine nucleotides and it decreases the intracellular concentration of dUTP so that uracil cannot be incorporated into DNA.
  Evidence for the pathway: by sequence model

Pathway: dUMP biosynthesis (pyrimidine metabolism) in Mycobacterium ulcerans (strain Agy99).
